Curated chemical-gene interactions, Comparative Toxicogenomics Database
Organism: Cavia porcellus

Interactions in context:
- the compound binds to and results in increased activity of ADORA1 protein (PMID 16793905)

Compound: 2-chloro-N(6)cyclopentyladenosine (MeSH C058394)
